Curated chemical-gene interactions, Comparative Toxicogenomics Database
Organism: Danio rerio

The compound results in increased expression of protein:
- cyp1a (PMID 23684558)

Effects on cell and tissue processes:
- [the compound affects larval development] which affects axis specification, in Body Regions (PMID 29094189)
- [the compound affects larval behavior] which affects chemosensory behavior (PMID 29094189)
- the compound affects embryo development, in Embryo, Nonmammalian (PMID 29094189)
- [the compound affects larval development] which affects eye development, in Body Regions (PMID 29094189)
- the compound affects larval behavior (PMID 29094189)
- [the compound affects larval behavior] which affects optomotor response (PMID 29094189)
- the compound affects larval development, in Yolk Sac (PMID 29094189)
- the compound affects larval development, in Jaw (PMID 29094189)
- the compound affects larval development, in Body Regions (PMID 29094189)
- [the compound affects larval development] which affects pectoral fin development, in Body Regions (PMID 29094189)
- [the compound affects larval development] which affects pericardium development, in Body Regions (PMID 29094189)

Compound: 1,5-dihydroxynaphthalene (MeSH C028289)
